Relations of Homo sapiens DNMT3L in Comparative Toxicogenomics Database, through Pathway Commons
This database curates links between chemicals and genes. Its gene-to-gene pairs are inferred by rule, often only because both genes are linked to the same chemical, so the cited papers may not show a direct effect.

DNMT3L has its expression controlled by DNMT3L-AS1 [PMID 33656867].
DNMT3L has its state changed by ABCC1 [PMID 12018890, 23052202, 26598702]; AQP9 [PMID 15336539, 16968895, 19100828, 23563754, 25953102, 26598702]; CSF3 [PMID 22940758, 26598702]; SLC2A1 [PMID 17064664, 26598702].
DNMT3L is affected by 4-nonylphenol [PMID 23626723]; 4-tert-octylphenol [PMID 23626723]; Arsenic Trioxide [PMID 26598702]; S-(1,2-dichlorovinyl)-L-cysteine [PMID 35811015]; aflatoxin B1 [PMID 22100608]; benzo[a]pyrene [PMID 22316170, 23735875, 27901495]; cadmium atom [PMID 35301059]; cobalt dichloride [PMID 20105288]; copper(II) sulfate [PMID 19549813]; ethylparaben [PMID 37690743]; hydrogen peroxide [PMID 20044591]; lipopolysaccharide [PMID 35811015]; paracetamol [PMID 29067470]; sodium arsenite [PMID 29301061]; tebuconazole [PMID 30458266]; troglitazone [PMID 25572481]; urethane [PMID 28818685]; valproic acid [PMID 25979313, 29154799]; wortmannin [PMID 23626723].
DNMT3L is in a complex with AHR.